Gene cluster studied by experiment.
Organism: Zobellia galactanivorans
Genome: FP476056.1, 3634325-3657429
Loci: ZOBELLIA_3145-ZOBELLIA_3159
Evidence: sequence homology analysis
PMID: 30524390

Genes in order:

ZOBELLIA_3145, 1-1536 (-): Sulfatase, family S1-19
ZOBELLIA_3146 (idsA3), 1536-3170 (-): Iduronate-2-sulfatase, family S1-7
ZOBELLIA_3147, 3212-5257 (-): CAZyme, GH127
ZOBELLIA_3148, 5439-7409 (-): CAZyme, GH127
ZOBELLIA_3149, 7446-9026 (-): transporter, TC 2.A.1.1.55
ZOBELLIA_3150, 9066-11150 (-): CAZyme, GH127
ZOBELLIA_3151, 11466-13256 (-): Sulfatase, family S1-17
ZOBELLIA_3152, 13298-15379 (-): CAZyme, GH129
ZOBELLIA_3153 (dgoA), 15441-16088 (-): 2-Dehydro-3-deoxy-6-phosphogalactonate aldolase
ZOBELLIA_3154 (dgoK), 16078-17031 (-): 2-Dehydro-3-deoxygalactonokinase
ZOBELLIA_3155 (aldA), 17028-18479 (-): Lactaldehyde dehydrogenase
ZOBELLIA_3156 (dgoD), 18454-19620 (-): Galactonate dehydratase
ZOBELLIA_3157 (rhaT1), 19656-20663 (-): L-rhamnose/proton symporter
ZOBELLIA_3158 (gntT3), 20799-22100 (-): High-affinity gluconate transporter
ZOBELLIA_3159, 22221-23105 (-): transcription factor, HTH_AraC,HTH_AraC,HTH_AraC,DBD-SUPERFAMILY + 0036286,DBD-SUPERFAMILY + 0035607,DBD-SUPERFAMILY + 0035607

Together, these records describe carrageenan degradation locus of Zobellia galactanivorans (PUL0148).